Curated chemical-gene interactions, Comparative Toxicogenomics Database
Organism: Mus musculus

Interactions in context:
- the compound binds to and affects the activity of AHR protein (PMID 2848187)

Compound: 2,3-dichlorodibenzo-4-dioxin (MeSH C471358)
